# 4-(2-methyl-3-propan-2-yl-4-imidazolyl)-N-(4-methylsulfonylphenyl)-2-pyrimidinamine
Type: chemical
Organism: Homo sapiens
Identifier: CHEBI:91419

Targets:
4-(2-methyl-3-propan-2-yl-4-imidazolyl)-N-(4-methylsulfonylphenyl)-2-pyrimidinamine (chemical) down-regulates CDK1 by chemical inhibition. Other
4-(2-methyl-3-propan-2-yl-4-imidazolyl)-N-(4-methylsulfonylphenyl)-2-pyrimidinamine (chemical) down-regulates CDK2 by chemical inhibition. Other
4-(2-methyl-3-propan-2-yl-4-imidazolyl)-N-(4-methylsulfonylphenyl)-2-pyrimidinamine (chemical) down-regulates CDK9 by chemical inhibition. Other